Members of one enzyme class:

- dGTPase. dGTP + H2O = 2'-deoxyguanosine + triphosphate + H(+)

These make up enzyme class EC 3.1.5.-: Hydrolases > Acting on ester bonds > Triphosphoric monoester hydrolases.
